Reaction: Bis(4'-chlorophenyl)methane + CO2 <=> Bis(4'-chlorophenyl)acetate
KEGG reaction R05376

Equation:
Bis(4'-chlorophenyl)methane + CO2 <=> Bis(4'-chlorophenyl)acetate

Compounds:
- CO2 (C00011, CO2)
- Bis(4'-chlorophenyl)acetate (C06640, C14H10Cl2O2)
- Bis(4'-chlorophenyl)methane (C06641, C13H10Cl2)

Substrate-product pairs:
- Bis(4'-chlorophenyl)acetate / Bis(4'-chlorophenyl)methane (RC01344)

Enzymes:
- (EC 4.1.1.-)
